Organism: Campylobacter jejuni subsp. jejuni serotype O:2 (strain ATCC 700819 / NCTC 11168)

Sub-pathway: biotin from 7,8-diaminononanoate
Step 1 of 2: ATP-dependent dethiobiotin synthetase BioD, gene bioD (Cj0308c), UniProt Q9PIJ1, EC 6.3.3.3
  (7R,8S)-7,8-diammoniononanoate + CO2 + ATP = (4R,5S)-dethiobiotin + ADP + phosphate + 3 H(+) [RHEA:15805]
  Cofactors: Mg(2+)
  Location: Cytoplasm
  Function: Catalyzes a mechanistically unusual reaction, the ATP-dependent insertion of CO2 between the N7 and N8 nitrogen atoms of 7,8-diaminopelargonic acid (DAPA, also called 7,8-diammoniononanoate) to form a ureido ring.
  Evidence for the pathway: by sequence model
Step 2 of 2: Biotin synthase, gene bioB (Cj1685c), UniProt Q0P7U6, EC 2.8.1.6
  (4R,5S)-dethiobiotin + (sulfur carrier)-SH + 2 reduced [2Fe-2S]-[ferredoxin] + 2 S-adenosyl-L-methionine = (sulfur carrier)-H + biotin + 2 5'-deoxyadenosine + 2 L-methionine + 2 oxidized [2Fe-2S]-[ferredoxin] [RHEA:22060]
  Cofactors: [4Fe-4S] cluster, [2Fe-2S] cluster
  Evidence for the pathway: by sequence model

Pathway: biotin biosynthesis (cofactor biosynthesis) in Campylobacter jejuni subsp. jejuni serotype O:2 (strain ATCC 700819 / NCTC 11168).
